Transport reactions in Saccharomyces cerevisiae S288C
Subsystem of Smallbone2013 - Yeast metabolic model with linlog rate law (BioModels BIOMD0000000471), a genome-scale metabolic model of Saccharomyces cerevisiae S288C. It holds 7 reactions.
The model assigns no subsystems; reactions are grouped by the KEGG pathway of their KEGG reaction, so a group may be only a fragment of its pathway.

Boundary reactions, extracellular, both ways: ammonium; D-glucose; phosphate; sulphate; oxygen.

Boundary reactions, cell, leaves the system: carbon dioxide; formate.